Pathway figure: Cellular and Molecular Action of the Mitogenic Protein-Deamidating Toxin from Pasteurella multocida
Paper: Cellular and Molecular Action of the Mitogenic Protein-Deamidating Toxin from Pasteurella multocida. Brenda A. Wilson, et al. FEBS J. 2011 Dec;278(23):4616-4632. PMC3166354, Figure 1
Text mining of the figure suggests these Homo sapiens genes: NOTCH1, CTNNB1, PLCB1, EGFR, PDK1, CEBPA, JAK1, JAK2, PIM1, RHOA, RAC1, CDC42

Caption: Overall cellular outcomes that are enhanced by PMT are indicated in red boxes, while outcomes that are blocked by PMT are indicated in blue boxes. Known direct target substrates of PMT (Gαq, Gαi and Gα12/13) are indicated in yellow. Arrows point in the direction of positive/activation of the signaling pathway, while barred lines indicate negative/inhibition of the signaling pathway. Solid lines indicate interactions that are known to be direct, while dashed lines indicate indirect interactions or effects. Pi indicates phosphorylation of the signaling molecule. Abbreviations: GsPCR, Gs-protein coupled receptor; GiPCR, Gi-protein coupled receptor; GqPCR, Gq-protein coupled receptor; G12/13PCR, G12/13-protein coupled receptor; PDGFR, platelet-derived growth factor receptor; EGFR, epidermal growth factor receptor; PPAR, peroxisome-proliferator activated receptor; GIRK, G-protein-coupled inward-rectifying K+ channel; AC, adenylate cyclase; PKA, cAMP-dependent protein serine/threonine kinase A; PKD, DAG-dependent serine/threonine protein kinase D; C/EBP, CAATT-enhancer binding protein; Pref1, preadipocyte factor 1; JAK, Janus tyrosine protein kinase; STAT, signal transducer and activator of transcription; SOCS, suppressors of cytokine signaling; Cox-2, cyclooxygenase-2; Pim-1, Pim serine/threonine protein kinase-1; PI3K, phosphatidylinositol 3-kinase; PDK1, phosphoinositide-dependent protein kinase 1; Akt, (also PKB) serine/threonine protein kinase; Frizzled, Wnt-activated G-protein coupled receptor; β-catenin, subunit of the cadherin adherens junction protein complex; Bcl-2, B-cell lymphoma 2 anti-apoptotic protein; NFAT, nuclear factor of activated T cells transcription factor; CN, calcium-calmodulin-dependent calcineurin protein phosphatase; CaM, calcium-dependent calmodulin; MLCK, myosin light chain kinase (serine/threonine protein kinase); MLCPase, myosin light chain phosphatase; Ras, Ras small regulatory GTPase; RhoA, RhoA small regulatory GTPase; Rac, Rac1 small regulatory GTPase; CDC42, Cdc42 small regulatory GTPase; RhoK, Rho kinase ROKα; FAK, p125FAK focal adhesion tyrosine protein kinase; paxillin, focal adhesion adaptor protein; PLCβ, phosphatidylinositol-dependent phospholipase C β isoform; PKC, calcium-dependent serine/threonine protein kinase C; nPCK, novel PKC; Raf, Ras-activated factor serine/threonine protein kinase; Grb2, growth factor receptor-bound adaptor protein 2; Sos, son of sevenless guanine nucleotide exchange factor for Ras; MAPK, mitogen-activated protein serine/threonine protein kinase; MEK, MAPK serine/threonine protein kinase; Erk1/2, (also p42/p44 MAPK) extracellular signal-regulated serine/threonine protein kinase; JNK, (also MAPK10) c-Jun N-terminal serine/threonine protein kinase; RSK, ribosomal S6 serine/threonine protein kinase; CREB, cAMP responsive element binding protein 1 transcription factor.
